Type: phenotype
Organism: Homo sapiens

Curated causal relations that act on it:
1. FLI1 (Friend leukemia integration 1 transcription factor) up-regulates [this phenotype] (indirect).
  Evidence (PMID 28052010; Homo sapiens, HEL cell): The ETS-related transcription factor Fli-1 affects many developmental programs including erythroid and megakaryocytic differentiation, and is frequently de-regulated in cancer.
2. GATA1 (Erythroid transcription factor) up-regulates the activity of [this phenotype] (indirect).
  Evidence (PMID 12032775; Mus musculus): Studies involving point mutants of GATA-1 have shown that a direct physical interaction between GATA-1 and FOG-1 is essential for normal human erythroid and megakaryocyte maturation in vivo.
3. GATA2 (Endothelial transcription factor GATA-2) up-regulates the activity of [this phenotype] (indirect).
  Evidence (PMID 21605981; Mus musculus): GATA1 and GATA2 are expressed principally in hematopoietic lineages, and have essential roles in the development of multiple hematopoietic cells, including erythrocytes and megakaryocytes.
4. TAL1 (T-cell acute lymphocytic leukemia protein 1) up-regulates the activity of [this phenotype] (indirect).
  Evidence (PMID 29713515; Mus musculus, erythroid progenitor cell): The truncated form TAL1-s is required for erythroid progenitors differentiation, while the full-length protein TAL1-l is required for megakaryocytic differentiation of progenitor cells.
5. ZFPM1 (Zinc finger protein ZFPM1) up-regulates the activity of [this phenotype] (indirect).
  Evidence (PMID 22068055; Mus musculus, hematopoietic stem cell): We here use conditional removal of the GATA-1 and FOG-1 transcription factors to identify FOG-1 as required for the formation of all committed Mk- and E-lineage progenitors, whereas GATA-1 was observed to be specifically required for E-lineage commitment.

Regulated entity: Megakaryocyte_differentiation
Identifier: SIGNOR-PH103